PPP3CC (Homo sapiens): relations recorded in HumanCyc
Pathway Commons derived these pairs by rule from the database's reactions. Any PMIDs belong to those reactions, and may not test the pair.

PPP3CC catalyses a step that precedes the step catalysed by GALNT1 [PMID 7592619, 8690719]; GALNT10; GALNT11; GALNT12; GALNT13; GALNT14; GALNT15; GALNT16; GALNT17; GALNT18; GALNT2; GALNT3; GALNT4; GALNT5; GALNT6; GALNT7; GALNT8; GALNT9; GALNTL6; OGT [PMID 2137449]; SELENOO [PMID 30270044].